Orthogonal SLIPT‐PM systems
Development and Recent Advances in SLIPT‐PM: A Chemogenetic Platform for Manipulating Signaling at the Plasma Membrane. Shuya Ohira, et al. Chembiochem. 2025 Jul 28;26(16). PMC12432485, F8

Orthogonal SLIPT‐PM systems. a) SLIPT system based on SNAP‐tag. b) Chemical structure of mDcBCP. c) Orthogonal SLIPT‐PM systems enable chemical control of multiple signaling molecules and pathways in live single cells, facilitating the analysis of crosstalk, feedback mechanisms, and logic gating within the cell signaling network
